acyl-CoA 6-desaturase
Rhea reaction RHEA:47140

Enzyme classification: EC 1.14.19.3, acyl-CoA 6-desaturase
Equation: (9Z,12Z)-octadecadienoyl-CoA + 2 Fe(II)-[cytochrome b5] + O2 + 2 H(+) = (6Z,9Z,12Z)-octadecatrienoyl-CoA + 2 Fe(III)-[cytochrome b5] + 2 H2O
Left side:
- (9Z,12Z)-octadecadienoyl-CoA [linoleoyl-CoA(4−)]: CHEBI:57383; formula C39H62N7O17P3S, charge -4; SMILES CCCCC/C=C\C/C=C\CCCCCCCC(=O)SCCNC(=O)CCNC(=O)[C@H](O)C(C)(C)COP(=O)([O-])OP(=O)([O-])OC[C@H]1O[C@@H](n2cnc3c(N)ncnc32)[C@H](O)[C@@H]1OP(=O)([O-])[O-]
- O2 [dioxygen]: CHEBI:15379; formula O2, charge 0; SMILES O=O
- 2 x Fe(II)-[cytochrome b5]: GENERIC:10438; reactive part Fe(2+) (CHEBI:29033)
- 2 x H(+) [hydron]: CHEBI:15378; formula H, charge 1; SMILES [H+]
Right side:
- (6Z,9Z,12Z)-octadecatrienoyl-CoA [γ-linolenoyl-CoA(4−)]: CHEBI:57363; formula C39H60N7O17P3S, charge -4; SMILES CCCCC/C=C\C/C=C\C/C=C\CCCCC(=O)SCCNC(=O)CCNC(=O)[C@H](O)C(C)(C)COP(=O)([O-])OP(=O)([O-])OC[C@H]1O[C@@H](n2cnc3c(N)ncnc32)[C@H](O)[C@@H]1OP(=O)([O-])[O-]
- 2 x Fe(III)-[cytochrome b5]: GENERIC:10439; reactive part Fe(3+) (CHEBI:29034)
- 2 x H2O [water]: CHEBI:15377; formula H2O, charge 0; SMILES O
Reaction SMILES (left to right): CCCCC/C=C\C/C=C\CCCCCCCC(=O)SCCNC(=O)CCNC(=O)[C@H](O)C(C)(C)COP(=O)([O-])OP(=O)([O-])OC[C@H]1O[C@@H](N2C=NC3=C2N=CN=C3N)[C@H](O)[C@@H]1OP(=O)([O-])[O-].[Fe+2].[Fe+2].O=O.[H+].[H+]>>CCCCC/C=C\C/C=C\C/C=C\CCCCC(=O)SCCNC(=O)CCNC(=O)[C@H](O)C(C)(C)COP(=O)([O-])OP(=O)([O-])OC[C@H]1O[C@@H](N2C=NC3=C2N=CN=C3N)[C@H](O)[C@@H]1OP(=O)([O-])[O-].[Fe+3].[Fe+3].[H]O[H].[H]O[H]
Status: approved, chemically balanced.
Gene Ontology function: GO:0016213 acyl-CoA 6-desaturase activity
Cross-references: MetaCyc 1.14.19.3-RXN; KEGG R03814
Specific form of: 

Enzymes curated in Swiss-Prot (11 proteins, 11 organisms):
- Caenorhabditis elegans: fat-3, Delta(6)-fatty-acid desaturase fat-3 (Q23221; physiological direction left-to-right; experimental; PMID:11972048, PMID:9480865)
- Danio rerio (Zebrafish) (Brachydanio rerio): fads2, Acyl-CoA 6-desaturase (Q9DEX7; physiological direction left-to-right; experimental; PMID:11724940)
- Homo sapiens (Human): FADS2, Acyl-CoA 6-desaturase (O95864; physiological direction left-to-right; experimental; PMID:12713571)
- Mus musculus (Mouse): Fads2, Acyl-CoA 6-desaturase (Q9Z0R9; physiological direction left-to-right; experimental; PMID:9867867)
- Papio anubis (Olive baboon): FADS2, Acyl-CoA 6-desaturase (B8R1K0; physiological direction left-to-right; experimental; PMID:19202133)
- Siganus canaliculatus (White-spotted spinefoot) (Chaetodon canaliculatus): fad1, Acyl-CoA Delta-6 desaturase (B2KKL4; physiological direction left-to-right; experimental; PMID:20826444)
- Bos taurus (Bovine): FADS2, Acyl-CoA 6-desaturase (A4FV48; physiological direction left-to-right; by similarity)
- Macaca fascicularis (Crab-eating macaque) (Cynomolgus monkey): FADS2, Acyl-CoA 6-desaturase (Q4R749; physiological direction left-to-right; by similarity)
- Pongo abelii (Sumatran orangutan) (Pongo pygmaeus abelii): FADS2, Acyl-CoA 6-desaturase (Q5REA7; physiological direction left-to-right; by similarity)
- Rattus norvegicus (Rat): Fads2, Acyl-CoA 6-desaturase (Q9Z122; physiological direction left-to-right; by similarity)
- Tachysurus fulvidraco (Yellow catfish) (Pimelodus fulvidraco): FADS2, Fatty acid desaturase 2 (A0A0C5PRW9; by similarity)

Literature: PMID:12713571, PMID:7212717, PMID:10903473, PMID:15769252, PMID:9867867
